Deleted entry
EC 3.2.1.5
Class: Hydrolases > Glycosylases > Glycosidases, i.e. enzymes that hydrolyse O- and S-glycosyl compounds

## Comment
  Deleted entry: licheninase

## History
  EC 3.2.1.5 created 1961, deleted 1964
